energy-coupling factor transport system permease protein
KEGG ortholog K16925
Symbol: ykoE

[Functional classification]
* KEGG Orthology (KO) > Brite Hierarchies > Protein families: signaling and cellular processes > Transporters
* Transporters > ABC transporters, prokaryotic type > Metallic cation, iron-siderophore and vitamin B12 transporters > Energy-coupling factor transporter

[Genes in model organisms]
* Bacillus subtilis subsp. subtilis 168: thiV

[Cross-references]
* COG: COG4721
* TC: 3.A.1.30

[References]
* Rodionov DA et al. A novel class of modular transporters for vitamins in prokaryotes. J Bacteriol 191:42-51 (2009) doi:10.1128/JB.01208-08
* Schyns G et al. Isolation and characterization of new thiamine-deregulated mutants of Bacillus subtilis. J Bacteriol 187:8127-36 (2005) doi:10.1128/JB.187.23.8127-8136.2005
